SLC6A2-STX1A complex
Homo sapiens, CORUM

SYN1A colocalizes with NET at noradrenergic varicosities and associates with NET (SLC6A2) in heterologous expression systems and native tissues. SYN1A supports the surface trafficking of NET proteins.

Functions: norepinephrine transport
Drugs: Amphetamine modulates NET/SYN1A interaction in CAD cells (PMID: 17032905).
Cell line: CAD cells
Purification: coimmunoprecipitation
Reference: PMID 17032905

Subunits (2):
- SLC6A2 (solute carrier family 6 member 2): Sodium-dependent noradrenaline transporter
- STX1A (syntaxin 1A): Syntaxin-1A
